Olfr1134 (MGI:MGI:3030968)
Organism: Mus musculus
Type: Gene Ontology causal activity model

Annotated activities:
- Or5w1 acts causally upstream of or within G protein-coupled receptor signaling pathway [PMID 14611657]
- Or5w1 acts causally upstream of or within sensory perception of smell [PMID 14611657]
- Or5w1 has olfactory receptor activity [PMID 14611657]
Other statements:
- Or5w1 (located in membrane) [PMID 14611657]